Pathway figure: Wound Induced Tanscriptional Regulation of Benzylisoquinoline Pathway and Characterization of Wound Inducible PsWRKY Transcription Factor from Papaver somniferum
Paper: Wound Induced Tanscriptional Regulation of Benzylisoquinoline Pathway and Characterization of Wound Inducible PsWRKY Transcription Factor from Papaver somniferum . Sonal Mishra, et al. PLoS One. 2013;8(1):e52784. PMC3559656, F1

Caption: Biosynthetic pathway and corresponding enzymes leading to synthesis of benzylisoquinolines (papaverine, reticuline, laudanine), morphinans (thebaine, oripavine, codeine, morphine), protoberberines (berberine), phthalideisoquinolines (narcotoline, noscapine), benzophenanthridines (sanguinarine) and papaverrubine. Abbreviations: TYDC tyrosine/dopa decarboxylase; TyrAT tyrosine aminotransferase; NCS norcoclaurine synthase; 6OMT (S)-norcoclaurine 6-O-methyltransferase; CNMT (S)-coclaurine Nmethyltransferase; NMCH (S)-N-methylcoclaurine 3-hydroxylase; 4-OMT (S)-30-hydroxy-N-methylcoclaurine 4-O-methyltransferase; N7OMT norreticuline 7-O-methyltransferase; 7OMT reticuline 7-Omethyltransferase; BBE berberine bridge enzyme; SOMT scoulerine 9-O-methyltransferase; CAS canadine synthase; STOX (S)-tetrahydroxyprotoberberine oxidase; CoOMT Columbamine O-methyltransferase; CheSyn cheilanthifoline synthase; StySyn stylopine synthase; TNMT tetrahydroprotoberberine N-methyltransferase; MSH methylstylopine hydroxylase; P6H protopine 6-hydroxylase; DBOX dihydrobenzophenanthridine oxidase; DRS 1,2-dehydroreticuline synthase; DRR 1,2-dehydroreticuline reductase; SalSyn salutaridine synthase; SalR salutaridine reductase; SalAT salutaridinol 7-O-acetyltransferase; T6ODM thebaine 6-O-demethylase; COR codeinone reductase; CODM codeine O-demethylase.
